Activation of the integrated stress response via activation of EIF2AK3/PERK in response to unfolded protein response (Human).
Organism: Homo sapiens
Type: Gene Ontology causal activity model

Activities in causal order:
1. eukaryotic translation initiation factor 2alpha kinase activity, enabled by EIF2AK3 [PMID 10026192, PMID 10677345]
   input: EIF2S1 [PMID 10026192, PMID 10677345]
   occurs in: endoplasmic reticulum membrane [GO_REF:0000024]
   part of: PERK-mediated unfolded protein response [PMID 25925385]
   directly negatively regulates (-) step 4 (EIF2S1 cap-dependent translation initiation factor activity) [PMID 10026192, PMID 10677345]
   directly positively regulates (+) step 2 (EIF2S1 IRES-mediated translation initiation factor activity) [PMID 10026192, PMID 10677345]
2. IRES-mediated translation initiation factor activity, enabled by EIF2S1 [PMID 16289705]
   input: ATF4 [PMID 31023583]
   occurs in: cytosol [GO_REF:0000024]
   part of: translational initiation (part of PERK-mediated unfolded protein response) [PMID 16289705]
   indirectly positively regulates (+) step 3 (ATF4 DNA-binding transcription factor activity) [PMID 16289705]
3. DNA-binding transcription factor activity, enabled by ATF4 [PMID 11960987, PMID 15109498, PMID 23123191, PMID 32132707]
   occurs in: nucleus [PMID 23123191]
   part of: PERK-mediated unfolded protein response [PMID 31023583]
4. cap-dependent translation initiation factor activity, enabled by EIF2S1 [PMID 16289705]
   occurs in: cytosol [GO_REF:0000024]
   part of: translational initiation [PMID 16289705]

Gene products: ATF4, EIF2AK3, EIF2S1